Organism: Escherichia coli K-12 MG1655
EC: 3.1.4.-
General function: metal ion binding
Specific function: Shows phosphodiesterase activity, hydrolyzing phosphodiester bond in the artificial chromogenic substrate bis-p-nitrophenyl phosphate (bis-pNPP).

## Gene Ontology
Function: hydrolase activity; metal ion binding

Protein: Phosphodiesterase YaeI (yaeI, b0164, UniProt P37049)